Compound: Cyanopeptolin A
KEGG compound C15742

Properties:
* Formula: C46H72N10O12
* Exact mass: 956.5331
* Mol weight: 957.12
* Sequence: 0 FA  1 Asp  2 Thr  3 Arg  4 Ahp  5 Leu  6 Phe  7 Val (Cyclization: 2-7)
* Type: NRP
* Organism: Microcystis aeruginosa

Comment:
* FA = hexanoyl
* 6 Phe is modified by N-methyl. (i.e. N-Methyphenylalanine, MePhe)

Cross-references:
* PubChem: 47205068
* ChEBI: 80070
* KNApSAcK: C00016893
* J-GLOBAL: J564.274D
